2,3,6-Trichlorohydroquinone (cpd04374) in ModelSEED biochemistry

formula C6H2Cl3O2, charge -1, mass 211.0; SMILES [O-]c1c(Cl)cc(O)c(Cl)c1Cl; InChIKey ZIIRLFNUZROIBX-UHFFFAOYSA-M

Synonyms: 2,3,5-trichlorobenzene-1,4-diol(1-); 2,3,6-trichloro-4-hydroxyphenolate

KEGG C07099; MetaCyc 236-TRICHLOROHYDROQUINONE; ChEBI 141023

Formed in:
- 2 GSH + Tetrachlorohydroquinone <=> H+ + Cl- + Oxidized glutathione + 2,3,6-Trichlorohydroquinone (rxn03702, EC 1.8.99.-, 2.5.1.-)
Consumed in:
- 2 GSH + 2,3,6-Trichlorohydroquinone <=> Cl- + Oxidized glutathione + 2,6-Dichlorohydroquinone (rxn03703, EC 1.21.4.a, 1.8.99.-)
- H+ + 2,3,6-Trichlorohydroquinone => GSH + 2,3,5-trichloro-6-(glutathion-S-yl)-hydroquinone (rxn41502)
- GSH + 2,3,6-Trichlorohydroquinone <=> Cl- + 2,6-dichloro-3-(glutathion-S-yl)-hydroquinone (rxn43710)